MNXR142853: Alloxan exchange

Reaction: alloxan (MNXM15828) [side 1] = alloxan (MNXM15828) [side 2]
Mass and charge balanced. Transport between compartments.
Compounds:
- alloxan (MNXM15828; chebi:76451), C4H2N2O4, charge 0, SMILES O=C1NC(=O)C(=O)C(=O)N1

The same reaction in each source database:
- BiGG EX_CE0074_e (Alloxan exchange): Alloxan [model boundary] = Alloxan [extracellular]
- BiGG HMR_9639 (HMR 9639): Alloxan [extracellular] = Alloxan [cytosol]
- VMH HMR_9639: Alloxan [cytosol] => Alloxan [extracellular]
